# 5-Hydroxyindoleacetate <=> 5-Hydroxyindoleacetylglycine
KEGG reaction R04906

[Equation]
5-Hydroxyindoleacetate <=> 5-Hydroxyindoleacetylglycine

[Compounds]
- 5-Hydroxyindoleacetate (C05635, C10H9NO3)
- 5-Hydroxyindoleacetylglycine (C05832, C12H12N2O4)

[Substrate-product pairs]
- 5-Hydroxyindoleacetate / 5-Hydroxyindoleacetylglycine (RC00090)

[Pathways]
- Tryptophan metabolism (map00380)

[Enzymes]
- (EC 6.3.2.-)

[Comment]
- incomplete reaction
